Kinetic measurements of one enzymatic reaction
Saccharomyces cerevisiae: asparaginase (EC 3.5.1.1).
  - forward direction; pH 7, 25 °C; Vmax 0.0009333 mol s^-1 g^-1, Km(L-Valyl-L-asparagine) 6e-05 M
Saccharomyces cerevisiae: asparaginase (EC 3.5.1.1), ASP3-1 (P0CZ17). Source: Characterization of two forms of asparaginase in Saccharomyces cerevisiae (PMID 342521).
  - forward direction; rate law Michaelis-Menten; pH 7, 25 °C; Km(L-Valyl-L-asparagine) 6e-05 M, Vmax 0.0009333 mol s^-1 g^-1

Reaction: H2O + L-Valyl-L-asparagine <-> NH3 + L-Valyl-L-aspartate (SABIO-RK)